Reaction: S-adenosyl-L-homocysteine (MNXM1102167) + NADP(+) (MNXM5) + [Methionine synthase]-methylcob(I)alamin (MNXM741432) = S-adenosyl-L-methionine (MNXM1363767) + NADPH (MNXM738702) + [Methionine synthase]-cob(I)alamin (MNXM92064)
Not balanced or not checked.
Compounds:
- S-adenosyl-L-homocysteine (MNXM1102167; chebi:57856), C14H20N6O5S, charge 0, SMILES NC1=NC=NC2=C1N=CN2[C@@H]1O[C@H](CSCC[C@H]([NH3+])C(=O)[O-])[C@@H](O)[C@H]1O
- NADP(+) (MNXM5; chebi:58349), C21H25N7O17P3, charge -3, SMILES NC(=O)C1=CC=C[N+]([C@@H]2O[C@H](COP(=O)([O-])OP(=O)([O-])OC[C@H]3O[C@@H](N4C=NC5=C4N=CN=C5N)[C@H](OP(=O)([O-])[O-])[C@@H]3O)[C@@H](O)[C@H]2O)=C1
- [Methionine synthase]-methylcob(I)alamin (MNXM741432; seedM:cpd12873), C70H101CoN17O16P*2, charge 2, SMILES [*]NC(=O)[C@H](CC1=CNC=N1)NC([*])=O.C[Co+]N1/C2=C(/C)C3=[NH+]/C(=C\C4=[NH+]/C(=C(/C)C5=N[C@@](C)(C1[C@H](CC(N)=O)[C@@]2(C)CCC(=O)NC[C@@H](C)OP(=O)([O-])O[C@H]1[C@@H](O)[C@@H](N2C=NC6=CC(C)=C(C)C=C62)O[C@@H]1CO)[C@@](C)(CC(N)=O)[C@@H]5CCC(N)=O)[C@@](C)(CC(N)=O)[C@@H]4CCC(N)=O)C(C)(C)[C@@H]3CCC(N)=O
- S-adenosyl-L-methionine (MNXM1363767; chebi:59789), C15H23N6O5S, charge 1, SMILES C[S+](CC[C@H]([NH3+])C(=O)[O-])C[C@H]1O[C@@H](N2C=NC3=C2N=CN=C3N)[C@H](O)[C@@H]1O
- NADPH (MNXM738702; chebi:57783), C21H26N7O17P3, charge -4, SMILES NC(=O)C1=CN([C@@H]2O[C@H](COP(=O)([O-])OP(=O)([O-])OC[C@H]3O[C@@H](N4C=NC5=C4N=CN=C5N)[C@H](OP(=O)([O-])[O-])[C@@H]3O)[C@@H](O)[C@H]2O)C=CC1
- [Methionine synthase]-cob(I)alamin (MNXM92064; seedM:cpd12872), C69H98CoN17O16P*2, charge 2, SMILES [*]NC(=O)[C@H](CC1=CNC=N1)NC([*])=O.CC1=C(C)C=C2C(=C1)N=CN2[C@H]1O[C@H](CO)[C@@H](OP(=O)([O-])O[C@H](C)CNC(=O)CC[C@@]2(C)/C3=C(\C)C4=[NH+]/C(=C\C5=[NH+]/C(=C(/C)C6=N[C@@](C)(C([C@@H]2CC(N)=O)N3[Co+])[C@@](C)(CC(N)=O)[C@@H]6CCC(N)=O)[C@@](C)(CC(N)=O)[C@@H]5CCC(N)=O)C(C)(C)[C@@H]4CCC(N)=O)[C@H]1O

The same reaction in each source database:
- ModelSEED: NADPH + S-Adenosyl-L-methionine + [Methionine synthase]-cob(I)alamin = NADP + S-Adenosyl-homocysteine + H+ + [Methionine synthase]-methylcob(I)alamin

Names: [methionine; oxidoreductase; synthase]-methylcob(I)alamin,S-adenosylhomocysteine:NADP+; [methionine synthase] reductase
EC numbers: 1.16.1.8 ([methionine synthase] reductase)
Source identifiers: ModelSEED rxn06872
MetaNetX MNXR135399
